The Pseudomonas syringae HrpZ Target Host Cell Membrane Cation Channel (HrpZ) Family (TC 1.C.56)
============================================================

Transporter Classification Database family. Class 1: Channels/Pores; subclass 1.C: Pore-Forming Toxins (Proteins and Peptides). Superfamily: RTX-toxin Superfamily.

The Harpin-PSS (HrpZ) protein is secreted by Pseudomonas syringae via the Hrp secretion system (IIISP; TC# 3.A.6) and elicits a hypersensitive response (HR) in non-host plants upon infection and pathogenicity in hosts (Haapalainen et al. 2011). It contains several repetitive regions and exhibits two extended (20 residue) regions of moderate hydrophobicity that might serve as α-helical TMSs. It is predicted to be largely of α-structure. HrpZ - a harpin - is a highly thermostable protein that exhibits multifunctional abilities, e.g., it elicits the hypersensitive response (HR), enhances plant growth, acts as a virulence factor, and forms pores in plant plasma membranes as well as artificial membranes (Choi et al. 2013). When inserted into liposomes and synthetic bilayers at low concentrations (2 nM), it provokes a cation-selective ion current with large unitary conductance. Chloride is not transported (Lee et al. 2001). It has been hypothesized that such channels could allow nutrient release and/or delivery of virulence factors during bacterial colonization of host plants. The leucine-zipper-like motifs may take part in the formation of oligomeric aggregates, and oligomerization could be related to HR elicitation (Tarafdar et al. 2014).

The generalized transport reaction thought to be catalyzed by HrpZ is:

Small molecules (in) → Small molecules (out)